Pathway figure: Notch signalling pathway
Paper: The Regulation of Astrocytic Glutamate Transporters in Health and Neurodegenerative Diseases. Alison C. Todd, et al. Int J Mol Sci. 2020 Dec;21(24):9607. PMC7766851, F2
Candidate Homo sapiens genes, from OCR of the figure and alias matching: NOTCH2, NOTCH4, NOTCH1, NOTCH3, RBPJ, HES1, HES4, HES2, HES6, HES7, HES5, HES3

Caption: The Notch signalling pathway. Notch is a contact dependent signalling pathway. When a Notch ligand contacts a Notch receptor this initiates a cleavage event through the enzyme γ-secretase, releasing the Notch intracellular domain (NICD). The NICD then translocates into the cell nucleus, where it pulls down various proteins, such as MAML, and associates with the Notch effector, CBF1. This association turns on transcription, with the Hes and Hey family of genes prominent examples of genes transcribed by this cascade. The γ-secretase inhibitor DAPT is able to prevent activation of the Notch signalling pathway as the NICD is unable to be cleaved.
